Ss18l1 (MGI:MGI:2444061)
Organism: Mus musculus
Type: Gene Ontology causal activity model

Annotated activities:
- Ss18l1 has DNA binding [sequence orthology: PMID 14716005]
- Ss18l1 has DNA-binding transcription factor activity [sequence orthology: PMID 14716005]
- Ss18l1 acts causally upstream of or within regulation of DNA-templated transcription [sequence orthology: PMID 14716005]
- Ss18l1 acts causally upstream of or within positive regulation of dendrite morphogenesis [mutant phenotype: PMID 23785148]
- Ss18l1 acts causally upstream of or within dendrite development [mutant phenotype: PMID 14716005]
Other statements:
- Ss18l1 (located in chromosome, centromeric region) [sequence similarity: PMID 16968740]
- Ss18l1 (located in condensed chromosome, centromeric region (part of oocyte)) [direct assay: PMID 22164254]
- Ss18l1 (located in condensed chromosome, centromeric region (part of spermatocyte)) [direct assay: PMID 18283110]
- Ss18l1 (located in condensed chromosome, centromeric region (part of spermatocyte)) [direct assay: PMID 22164254]
- Ss18l1 (located in kinetochore) [sequence orthology: PMID 18331714]
- Ss18l1 (part of nBAF complex (part of neuron)) [direct assay: PMID 23785148]